chromium hexavalent ion (part 2 of 8)
Homo sapiens, Comparative Toxicogenomics Database, MeSH C074702

- [zinc chromate results in increased abundance of chromium hexavalent ion] which results in decreased expression of CARMIL1 mRNA (PMID 38479592)
- MLH1 protein affects the reaction [chromium hexavalent ion results in increased activity of CASP2 protein] (PMID 15831465)
- Acetylcysteine inhibits the reaction [chromium hexavalent ion results in increased activity of CASP3 protein] (PMID 30236763)
- Adenosine Triphosphate inhibits the reaction [chromium hexavalent ion results in increased activity of CASP3 protein] (PMID 24732427)
- Ascorbic Acid inhibits the reaction [[chromium hexavalent ion co-treated with Antimycin A] results in increased activity of CASP3 protein] (PMID 24732427)
- Ascorbic Acid inhibits the reaction [[chromium hexavalent ion co-treated with Rotenone] results in increased activity of CASP3 protein] (PMID 24732427)
- Ascorbic Acid inhibits the reaction [chromium hexavalent ion results in increased activity of CASP3 protein] (PMID 24732427)
- Ascorbic Acid promotes the reaction [chromium hexavalent ion results in increased cleavage of CASP3 protein] (PMID 17301063)
- benzoylcarbonyl-aspartyl-glutamyl-valyl-aspartyl-fluoromethyl ketone inhibits the reaction [TP53 protein affects the reaction [chromium hexavalent ion results in increased activity of CASP3 protein]] (PMID 16166740)
- [chromium hexavalent ion co-treated with Antimycin A] results in increased activity of CASP3 protein (PMID 24732427)
- [chromium hexavalent ion co-treated with Rotenone] results in increased activity of CASP3 protein (PMID 24732427)
- chromium hexavalent ion results in increased cleavage of and results in increased activity of CASP3 protein (PMID 22886373)
- [Glutamic Acid co-treated with malic acid co-treated with Ubiquinone] inhibits the reaction [chromium hexavalent ion results in increased activity of CASP3 protein] (PMID 24732427)
- [Glutamic Acid co-treated with malic acid] inhibits the reaction [chromium hexavalent ion results in increased activity of CASP3 protein] (PMID 24732427)
- MLH1 protein affects the reaction [chromium hexavalent ion affects the activity of CASP3 protein] (PMID 15831465)
- N,N,N',N'-tetrakis(2-pyridylmethyl)ethylenediamine affects the reaction [chromium hexavalent ion results in increased activity of CASP3 protein] (PMID 15966574)
- [SEMA3A protein co-treated with chromium hexavalent ion] results in increased activity of CASP3 protein (PMID 30236763)
- Sirolimus inhibits the reaction [chromium hexavalent ion results in increased activity of CASP3 protein] (PMID 30236763)
- TP53 protein affects the reaction [chromium hexavalent ion results in increased activity of CASP3 protein] (PMID 16166740)
- Ubiquinone inhibits the reaction [chromium hexavalent ion results in increased activity of CASP3 protein] (PMID 24732427)
- Zinc affects the reaction [chromium hexavalent ion results in increased activity of CASP3 protein] (PMID 15966574)
- Ascorbic Acid promotes the reaction [chromium hexavalent ion results in increased cleavage of CASP7 protein] (PMID 17301063)
- MLH1 protein affects the reaction [chromium hexavalent ion results in increased activity of CASP7 protein] (PMID 15831465)
- [zinc chromate results in increased abundance of chromium hexavalent ion] which results in increased expression of CASP8AP2 mRNA (PMID 38479592)
- dipropylenetriamine-NONOate inhibits the reaction [chromium hexavalent ion results in increased activity of CASP9 protein] (PMID 19556603)
- pimagedine promotes the reaction [chromium hexavalent ion results in increased activity of CASP9 protein] (PMID 19556603)
- [zinc chromate results in increased abundance of chromium hexavalent ion] which results in decreased expression of CASZ1 mRNA (PMID 38479592)
- CAT protein affects the activity of chromium hexavalent ion (PMID 11678602)
- CAT protein inhibits the reaction [chromium hexavalent ion results in decreased expression of CDH1 protein] (PMID 23518002)
- CAT protein inhibits the reaction [chromium hexavalent ion results in decreased expression of PDCD4 mRNA] (PMID 27323401)
- CAT protein inhibits the reaction [chromium hexavalent ion results in decreased expression of PDCD4 protein] (PMID 27344173)
- CAT protein inhibits the reaction [chromium hexavalent ion results in increased activity of FYN protein] (PMID 12902192)
- CAT protein inhibits the reaction [chromium hexavalent ion results in increased chemical synthesis of Hydroxyl Radical] (PMID 11678602)
- CAT protein inhibits the reaction [chromium hexavalent ion results in increased expression of and results in increased activity of CTNNB1 protein] (PMID 22552367)
- CAT protein inhibits the reaction [chromium hexavalent ion results in increased expression of MIR21 mRNA] (PMID 27323401, 27344173)
- CAT protein inhibits the reaction [chromium hexavalent ion results in increased expression of VIM protein] (PMID 23518002)
- CAT protein results in decreased susceptibility to chromium hexavalent ion (PMID 10574974, 10946250, 21742780)
- chromium hexavalent ion results in decreased expression of and results in decreased activity of CAT protein (PMID 29069462)
- [zinc chromate results in increased abundance of chromium hexavalent ion] which results in increased expression of CAVIN2 mRNA (PMID 38479592)
- [zinc chromate results in increased abundance of chromium hexavalent ion] which results in decreased expression of CAVIN3 mRNA (PMID 38479592)
- [zinc chromate results in increased abundance of chromium hexavalent ion] which results in decreased expression of CCDC71 mRNA (PMID 38479592)
- [zinc chromate results in increased abundance of chromium hexavalent ion] which results in decreased expression of CCDC71L mRNA (PMID 38479592)
- [zinc chromate results in increased abundance of chromium hexavalent ion] which results in decreased expression of CCDC85B mRNA (PMID 38479592)
- [zinc chromate results in increased abundance of chromium hexavalent ion] which results in increased expression of CCK mRNA (PMID 38479592)
- [zinc chromate results in increased abundance of chromium hexavalent ion] which results in increased expression of CCL3 mRNA (PMID 38479592)
- [zinc chromate results in increased abundance of chromium hexavalent ion] which results in decreased expression of CCN1 mRNA (PMID 38479592)
- [zinc chromate results in increased abundance of chromium hexavalent ion] which results in decreased expression of CCN2 mRNA (PMID 38479592)
- [zinc chromate results in increased abundance of chromium hexavalent ion] which results in decreased expression of CCNA2 mRNA (PMID 38479592)
- [zinc chromate results in increased abundance of chromium hexavalent ion] which results in decreased expression of CCNB1 mRNA (PMID 38479592)
- [zinc chromate results in increased abundance of chromium hexavalent ion] which results in increased expression of CCNB1IP1 mRNA (PMID 38479592)
- [zinc chromate results in increased abundance of chromium hexavalent ion] which results in increased expression of CCND2 mRNA (PMID 38479592)
- [zinc chromate results in increased abundance of chromium hexavalent ion] which results in decreased expression of CCNE1 mRNA (PMID 38479592)
- [zinc chromate results in increased abundance of chromium hexavalent ion] which results in decreased expression of CCNF mRNA (PMID 38479592)
- [zinc chromate results in increased abundance of chromium hexavalent ion] which results in increased expression of CCNG1 mRNA (PMID 38479592)
- [zinc chromate results in increased abundance of chromium hexavalent ion] which results in increased expression of CCNG2 mRNA (PMID 38479592)
- [zinc chromate results in increased abundance of chromium hexavalent ion] which results in decreased expression of CD248 mRNA (PMID 38479592)
- [zinc chromate results in increased abundance of chromium hexavalent ion] which results in increased expression of CD36 mRNA (PMID 38479592)
- [zinc chromate results in increased abundance of chromium hexavalent ion] which results in increased expression of CD55 mRNA (PMID 38479592)
- [zinc chromate results in increased abundance of chromium hexavalent ion] which results in increased expression of CD70 mRNA (PMID 38479592)
- [zinc chromate results in increased abundance of chromium hexavalent ion] which results in decreased expression of CDC20 mRNA (PMID 38479592)
- [zinc chromate results in increased abundance of chromium hexavalent ion] which results in decreased expression of CDC20P1 mRNA (PMID 38479592)
- [zinc chromate results in increased abundance of chromium hexavalent ion] which results in decreased expression of CDC25A mRNA (PMID 38479592)
- [zinc chromate results in increased abundance of chromium hexavalent ion] which results in decreased expression of CDC25B mRNA (PMID 38479592)
- [zinc chromate results in increased abundance of chromium hexavalent ion] which results in decreased expression of CDC42EP1 mRNA (PMID 38479592)
- [zinc chromate results in increased abundance of chromium hexavalent ion] which results in decreased expression of CDC45 mRNA (PMID 38479592)
- [zinc chromate results in increased abundance of chromium hexavalent ion] which results in decreased expression of CDC6 mRNA (PMID 38479592)
- [zinc chromate results in increased abundance of chromium hexavalent ion] which results in decreased expression of CDCA2 mRNA (PMID 38479592)
- [zinc chromate results in increased abundance of chromium hexavalent ion] which results in decreased expression of CDCA3 mRNA (PMID 38479592)
- [zinc chromate results in increased abundance of chromium hexavalent ion] which results in decreased expression of CDCA4 mRNA (PMID 38479592)
- [zinc chromate results in increased abundance of chromium hexavalent ion] which results in decreased expression of CDCA5 mRNA (PMID 38479592)
- [zinc chromate results in increased abundance of chromium hexavalent ion] which results in decreased expression of CDCA7 mRNA (PMID 38479592)
- [zinc chromate results in increased abundance of chromium hexavalent ion] which results in decreased expression of CDCA8 mRNA (PMID 38479592)
- chromium hexavalent ion promotes the reaction [HDAC1 protein binds to CDH1 promoter] (PMID 23518002)
- trichostatin A inhibits the reaction [chromium hexavalent ion results in decreased expression of CDH1 protein] (PMID 23518002)
- [zinc chromate results in increased abundance of chromium hexavalent ion] which results in decreased expression of CDH4 mRNA (PMID 38479592)
- [zinc chromate results in increased abundance of chromium hexavalent ion] which results in decreased expression of CDKAL1 mRNA (PMID 38479592)
- [zinc chromate results in increased abundance of chromium hexavalent ion] which results in increased expression of CDKN1A mRNA (PMID 38479592)
- chromium hexavalent ion results in decreased expression of and affects the localization of CDKN1B protein (PMID 19377290)
- Vanadates inhibits the reaction [chromium hexavalent ion results in decreased expression of and affects the localization of CDKN1B protein] (PMID 19377290)
- [zinc chromate results in increased abundance of chromium hexavalent ion] which results in decreased expression of CDKN2AIPNL mRNA (PMID 38479592)
- [zinc chromate results in increased abundance of chromium hexavalent ion] which results in decreased expression of CDKN2C mRNA (PMID 38479592)
- [zinc chromate results in increased abundance of chromium hexavalent ion] which results in decreased expression of CDKN3 mRNA (PMID 38479592)
- [Nocodazole co-treated with chromium hexavalent ion] results in decreased expression of and results in decreased phosphorylation of CDT1 protein (PMID 21670593)
- [zinc chromate results in increased abundance of chromium hexavalent ion] which results in decreased expression of CDT1 mRNA (PMID 38479592)
- [zinc chromate results in increased abundance of chromium hexavalent ion] which results in decreased expression of CENPB mRNA (PMID 38479592)
- [zinc chromate results in increased abundance of chromium hexavalent ion] which results in decreased expression of CENPH mRNA (PMID 38479592)
- [zinc chromate results in increased abundance of chromium hexavalent ion] which results in decreased expression of CENPI mRNA (PMID 38479592)
- [zinc chromate results in increased abundance of chromium hexavalent ion] which results in decreased expression of CENPM mRNA (PMID 38479592)
- [zinc chromate results in increased abundance of chromium hexavalent ion] which results in decreased expression of CENPU mRNA (PMID 38479592)
- [zinc chromate results in increased abundance of chromium hexavalent ion] which results in decreased expression of CENPW mRNA (PMID 38479592)
- [zinc chromate results in increased abundance of chromium hexavalent ion] which results in decreased expression of CEP55 mRNA (PMID 38479592)
- [zinc chromate results in increased abundance of chromium hexavalent ion] which results in increased expression of CEP97 mRNA (PMID 38479592)
- [zinc chromate results in increased abundance of chromium hexavalent ion] which results in increased expression of CFH mRNA (PMID 38479592)
- [zinc chromate results in increased abundance of chromium hexavalent ion] which results in decreased expression of CGB8 mRNA (PMID 38479592)
- [zinc chromate results in increased abundance of chromium hexavalent ion] which results in decreased expression of CHAF1B mRNA (PMID 38479592)
- [zinc chromate results in increased abundance of chromium hexavalent ion] which results in decreased expression of CHCHD5 mRNA (PMID 38479592)
- Ascorbic Acid inhibits the reaction [chromium hexavalent ion results in increased phosphorylation of CHEK2 protein] (PMID 31388677)
- [zinc chromate results in increased abundance of chromium hexavalent ion] which results in increased expression of CHMP1B mRNA (PMID 38479592)
- [zinc chromate results in increased abundance of chromium hexavalent ion] which results in increased expression of CHMP5 mRNA (PMID 38479592)
- [zinc chromate results in increased abundance of chromium hexavalent ion] which results in decreased expression of CHMP6 mRNA (PMID 38479592)
- [zinc chromate results in increased abundance of chromium hexavalent ion] which results in decreased expression of CHRNA5 mRNA (PMID 38479592)
- [zinc chromate results in increased abundance of chromium hexavalent ion] which results in decreased expression of CHST14 mRNA (PMID 38479592)
- Luteolin inhibits the reaction [chromium hexavalent ion results in increased activity of CHUK protein] (PMID 25448439)
- [zinc chromate results in increased abundance of chromium hexavalent ion] which results in increased expression of CIART mRNA (PMID 38479592)
- [zinc chromate results in increased abundance of chromium hexavalent ion] which results in increased expression of CIRSR mRNA (PMID 38479592)
- [zinc chromate results in increased abundance of chromium hexavalent ion] which results in decreased expression of CIT mRNA (PMID 38479592)
- [zinc chromate results in increased abundance of chromium hexavalent ion] which results in decreased expression of CITED4 mRNA (PMID 38479592)
- [zinc chromate results in increased abundance of chromium hexavalent ion] which results in decreased expression of CKAP2L mRNA (PMID 38479592)
- [zinc chromate results in increased abundance of chromium hexavalent ion] which results in decreased expression of CKS2 mRNA (PMID 38479592)
- [zinc chromate results in increased abundance of chromium hexavalent ion] which results in increased expression of CLCA2 mRNA (PMID 38479592)
- [zinc chromate results in increased abundance of chromium hexavalent ion] which results in increased expression of CLDN1 mRNA (PMID 38479592)
- [zinc chromate results in increased abundance of chromium hexavalent ion] which results in decreased expression of CLDN11 mRNA (PMID 38479592)
- [zinc chromate results in increased abundance of chromium hexavalent ion] which results in increased expression of CLDN15 mRNA (PMID 38479592)
- [zinc chromate results in increased abundance of chromium hexavalent ion] which results in increased expression of CLEC2B mRNA (PMID 38479592)
- [zinc chromate results in increased abundance of chromium hexavalent ion] which results in decreased expression of CLIC3 mRNA (PMID 38479592)
- [zinc chromate results in increased abundance of chromium hexavalent ion] which results in increased expression of CLK1 mRNA (PMID 38479592)
- [zinc chromate results in increased abundance of chromium hexavalent ion] which results in increased expression of CLK4 mRNA (PMID 38479592)
- [zinc chromate results in increased abundance of chromium hexavalent ion] which results in increased expression of CLP1 mRNA (PMID 38479592)
- [zinc chromate results in increased abundance of chromium hexavalent ion] which results in increased expression of CLPX mRNA (PMID 38479592)
- [zinc chromate results in increased abundance of chromium hexavalent ion] which results in decreased expression of CLSPN mRNA (PMID 38479592)
- [zinc chromate results in increased abundance of chromium hexavalent ion] which results in decreased expression of CMTM3 mRNA (PMID 38479592)
- [zinc chromate results in increased abundance of chromium hexavalent ion] which results in decreased expression of CNN1 mRNA (PMID 38479592)
- [zinc chromate results in increased abundance of chromium hexavalent ion] which results in decreased expression of CNN2 mRNA (PMID 38479592)
- [zinc chromate results in increased abundance of chromium hexavalent ion] which results in increased expression of CNOT8 mRNA (PMID 38479592)
- [zinc chromate results in increased abundance of chromium hexavalent ion] which results in decreased expression of COL4A2 mRNA (PMID 38479592)
- [zinc chromate results in increased abundance of chromium hexavalent ion] which results in decreased expression of COL5A1 mRNA (PMID 38479592)
- [zinc chromate results in increased abundance of chromium hexavalent ion] which results in decreased expression of COLGALT2 mRNA (PMID 38479592)
- [zinc chromate results in increased abundance of chromium hexavalent ion] which results in decreased expression of COMMD4 mRNA (PMID 38479592)
- [zinc chromate results in increased abundance of chromium hexavalent ion] which results in decreased expression of CORO1A mRNA (PMID 38479592)
- MPC1 protein inhibits the reaction [chromium hexavalent ion results in decreased expression of COX4 protein] (PMID 38992767)
- [zinc chromate results in increased abundance of chromium hexavalent ion] which results in increased expression of COX7B mRNA (PMID 38479592)
- [zinc chromate results in increased abundance of chromium hexavalent ion] which results in increased expression of CPEB2 mRNA (PMID 38479592)
- [zinc chromate results in increased abundance of chromium hexavalent ion] which results in increased expression of CREBBP mRNA (PMID 38479592)
- [zinc chromate results in increased abundance of chromium hexavalent ion] which results in decreased expression of CRISPLD2 mRNA (PMID 38479592)
- [zinc chromate results in increased abundance of chromium hexavalent ion] which results in increased expression of CRYBB2P1 mRNA (PMID 38479592)
- [zinc chromate results in increased abundance of chromium hexavalent ion] which results in increased expression of CSF2 mRNA (PMID 38479592)
- [zinc chromate results in increased abundance of chromium hexavalent ion] which results in decreased expression of CSPG4 mRNA (PMID 38479592)
- [zinc chromate results in increased abundance of chromium hexavalent ion] which results in decreased expression of CSRP1 mRNA (PMID 38479592)
- [zinc chromate results in increased abundance of chromium hexavalent ion] which results in increased expression of CST1 mRNA (PMID 38479592)
- [zinc chromate results in increased abundance of chromium hexavalent ion] which results in increased expression of CSTA mRNA (PMID 38479592)
- chromium hexavalent ion promotes the reaction [[CTNNB1 protein co-treated with TCF4 protein] binds to MYC promoter] (PMID 27323401)
- chromium hexavalent ion promotes the reaction [[CTNNB1 protein co-treated with TCF4 protein] binds to PLAUR promoter] (PMID 27323401)
- chromium hexavalent ion results in increased expression of and results in increased activity of CTNNB1 protein (PMID 22552367)
- polyethylene glycol-superoxide dismutase inhibits the reaction [chromium hexavalent ion results in increased expression of and results in increased activity of CTNNB1 protein] (PMID 22552367)
- [zinc chromate results in increased abundance of chromium hexavalent ion] which results in decreased expression of CTNND2 mRNA (PMID 38479592)
- [zinc chromate results in increased abundance of chromium hexavalent ion] which results in increased expression of CTSO mRNA (PMID 38479592)
- [zinc chromate results in increased abundance of chromium hexavalent ion] which results in increased expression of CWC22 mRNA (PMID 38479592)
- [zinc chromate results in increased abundance of chromium hexavalent ion] which results in decreased expression of CWF19L1 mRNA (PMID 38479592)
- [zinc chromate results in increased abundance of chromium hexavalent ion] which results in increased expression of CXCL1 mRNA (PMID 38479592)
- [zinc chromate results in increased abundance of chromium hexavalent ion] which results in increased expression of CXCL10 mRNA (PMID 38479592)
- [zinc chromate results in increased abundance of chromium hexavalent ion] which results in decreased expression of CXCL12 mRNA (PMID 38479592)
- Luteolin inhibits the reaction [chromium hexavalent ion results in increased secretion of CXCL8 protein] (PMID 25448439)
- MIR143 inhibits the reaction [chromium hexavalent ion results in increased expression of CXCL8 mRNA] (PMID 23748240)
- pyrrolidine dithiocarbamic acid inhibits the reaction [chromium hexavalent ion results in increased expression of CXCL8 mRNA] (PMID 23748240)
- U 0126 inhibits the reaction [chromium hexavalent ion results in increased expression of CXCL8 mRNA] (PMID 23748240)
- [zinc chromate results in increased abundance of chromium hexavalent ion] which results in increased expression of CXCL8 mRNA (PMID 38479592)
- [zinc chromate results in increased abundance of chromium hexavalent ion] which results in increased expression of CXORF38 mRNA (PMID 38479592)
- [zinc chromate results in increased abundance of chromium hexavalent ion] which results in increased expression of CYP1A1 mRNA (PMID 38479592)
- 2-methyl-2H-pyrazole-3-carboxylic acid (2-methyl-4-o-tolylazophenyl)amide inhibits the reaction [chromium hexavalent ion results in increased expression of CYP1A2 protein] (PMID 36368423)
- [zinc chromate results in increased abundance of chromium hexavalent ion] which results in decreased expression of CYP24A1 mRNA (PMID 38479592)
- [zinc chromate results in increased abundance of chromium hexavalent ion] which results in increased expression of CYP3A7 mRNA (PMID 38479592)
- [zinc chromate results in increased abundance of chromium hexavalent ion] which results in increased expression of CYSRT1 mRNA (PMID 38479592)
- [zinc chromate results in increased abundance of chromium hexavalent ion] which results in decreased expression of DAGLA mRNA (PMID 38479592)
- [zinc chromate results in increased abundance of chromium hexavalent ion] which results in decreased expression of DBF4B mRNA (PMID 38479592)
- [zinc chromate results in increased abundance of chromium hexavalent ion] which results in decreased expression of DBNL mRNA (PMID 38479592)
- [zinc chromate results in increased abundance of chromium hexavalent ion] which results in increased expression of DCAF5 mRNA (PMID 38479592)
- [zinc chromate results in increased abundance of chromium hexavalent ion] which results in decreased expression of DCHS1 mRNA (PMID 38479592)
- [zinc chromate results in increased abundance of chromium hexavalent ion] which results in decreased expression of DCTPP1 mRNA (PMID 38479592)
- [zinc chromate results in increased abundance of chromium hexavalent ion] which results in decreased expression of DDAH1 mRNA (PMID 38479592)
- [zinc chromate results in increased abundance of chromium hexavalent ion] which results in increased expression of DDIT4 mRNA (PMID 38479592)
- [zinc chromate results in increased abundance of chromium hexavalent ion] which results in decreased expression of DDX11 mRNA (PMID 38479592)
- [zinc chromate results in increased abundance of chromium hexavalent ion] which results in decreased expression of DDX39A mRNA (PMID 38479592)
- [zinc chromate results in increased abundance of chromium hexavalent ion] which results in increased expression of DDX3Y mRNA (PMID 38479592)
- [zinc chromate results in increased abundance of chromium hexavalent ion] which results in increased expression of DEDD2 mRNA (PMID 38479592)
- [zinc chromate results in increased abundance of chromium hexavalent ion] which results in decreased expression of DENND1A mRNA (PMID 38479592)
- [zinc chromate results in increased abundance of chromium hexavalent ion] which results in decreased expression of DEPDC1B mRNA (PMID 38479592)
- [zinc chromate results in increased abundance of chromium hexavalent ion] which results in increased expression of DEPDC7 mRNA (PMID 38479592)
- [zinc chromate results in increased abundance of chromium hexavalent ion] which results in decreased expression of DHCR24 mRNA (PMID 38479592)
- [zinc chromate results in increased abundance of chromium hexavalent ion] which results in decreased expression of DHRS11 mRNA (PMID 38479592)
- [zinc chromate results in increased abundance of chromium hexavalent ion] which results in increased expression of DHRS7 mRNA (PMID 38479592)
- [zinc chromate results in increased abundance of chromium hexavalent ion] which results in increased expression of DHX29 mRNA (PMID 38479592)
- [zinc chromate results in increased abundance of chromium hexavalent ion] which results in decreased expression of DHX34 mRNA (PMID 38479592)
- TP53 protein affects the reaction [chromium hexavalent ion affects the localization of DIABLO protein] (PMID 16166740)
- [zinc chromate results in increased abundance of chromium hexavalent ion] which results in decreased expression of DIAPH2 mRNA (PMID 38479592)
- [zinc chromate results in increased abundance of chromium hexavalent ion] which results in decreased expression of DIAPH3 mRNA (PMID 38479592)
- [zinc chromate results in increased abundance of chromium hexavalent ion] which results in decreased expression of DIS3L2 mRNA (PMID 38479592)
- [zinc chromate results in increased abundance of chromium hexavalent ion] which results in decreased expression of DLGAP5 mRNA (PMID 38479592)
- [zinc chromate results in increased abundance of chromium hexavalent ion] which results in decreased expression of DMAP1 mRNA (PMID 38479592)
- [zinc chromate results in increased abundance of chromium hexavalent ion] which results in increased expression of DMBT1 mRNA (PMID 38479592)
- [zinc chromate results in increased abundance of chromium hexavalent ion] which results in decreased expression of DMC1 mRNA (PMID 38479592)
- [zinc chromate results in increased abundance of chromium hexavalent ion] which results in increased expression of DMD mRNA (PMID 38479592)
- [zinc chromate results in increased abundance of chromium hexavalent ion] which results in increased expression of DNAJC25 mRNA (PMID 38479592)
- [zinc chromate results in increased abundance of chromium hexavalent ion] which results in increased expression of DNM1 mRNA (PMID 38479592)
